A pathway in Homo sapiens.


Also drawn, without a connecting line: 2xSTAT3 complex; FLT3; CCR6; CCR5; STAT3

Members (4): CCR5, STAT3, FLT3, CCR6

Pathway name: FLT3 p.Gln640SerfsTer8 signaling
Organism: Homo sapiens. WikiPathways WP5431.
Classified as: signaling pathway; altered signaling pathway; signaling pathway pertinent to immunity

Germline variant FLT3 p.Gln640SerfsTer8 lacks the catalytic kinase domain. However, the frameshift variant encodes a truncated protein variant that contains a short cytoplasmic segment which harbours two SH2-binding STAT3 docking sites. This results in enhanced STAT3 tyrosine phosphorylation followed by increase STAT3-dependent transcription activity. Expression of FLT3 p.Gln640SerfsTer8 in T lymphoblast model cell line BW5147 results in increased proliferation and increased cell surface expression of inflammatory chemokine receptors CCR5 and CCR6, which are involved in migration of immune cells to mucosal tissues and inflamed areas.

Linked pathways: Cell cycle progression; Chemotaxis to mucosal &/or inflammed tissues
Literature for components:
- [Chemotaxis to mucosal &/or inflammed tissues]: PMID 17171755
- CCR6: PMID 17171755
References:
- Ulaganathan VK (2020) TraPS-VarI: Identifying genetic variants altering phosphotyrosine based signalling motifs. Sci Rep. PMID 32439998
- Yu H et al. (2007) Crosstalk between cancer and immune cells: role of STAT3 in the tumour microenvironment. Nat Rev Immunol. PMID 17186030
- (2007) Functional expression of chemokine receptor CCR6 on human effector memory CD8+ T cells Eur J Immunol. PMID 17171755